Organism: Homo sapiens
Source: PhosphoSitePlus kinase-substrate dataset
Notation: residue and position, then seven residues on each side, with modifiable residues in lower case

Substrates (1):
- CTTN (cortactin): Y421 rLPssPVyEDAAsFK (in vivo, no information kinase)

Kinase: PYK2 (protein tyrosine kinase 2 beta)
